Organism: Homo sapiens
Modification: polyubiquitination

Substrates and sites (the sources may list a subunit or partner of the modifying enzyme):
- BIRC5: Lys90 [SIGNOR; PMID 25778398]; Lys91 [SIGNOR; PMID 25778398]
- FBXL7: Lys109 [SIGNOR; PMID 25654763]
- INF2: Lys345 [SIGNOR; PMID 28448495]; Lys612 [SIGNOR; PMID 28448495]; Lys636 [SIGNOR; PMID 28448495]; Lys666 [SIGNOR; PMID 28448495]; Lys673 [SIGNOR; PMID 28448495]; Lys682 [SIGNOR; PMID 28448495]; Lys982 [SIGNOR; PMID 28448495]
- NLRP3: Lys689 [SIGNOR; PMID 26037928]
- OPTN: Lys501 [SIGNOR; PMID 32014991]
- SMURF1: Lys355 [SIGNOR; PMID 21572392]; Lys357 [SIGNOR; PMID 21572392]

Enzyme: RBX1
Protein name: E3 ubiquitin-protein ligase RBX1